# Megalomicin B
KEGG compound C11986
Also called: 4'-Acetylmegalomycin A

## Properties
- Formula: C46H82N2O16
- Exact mass: 918.5664
- Mol weight: 919.15

## Reactions
- Megalomicin A <=> Megalomicin B (R06503)

## Pathways
- Biosynthesis of 12-, 14- and 16-membered macrolides (map00522)
- Biosynthesis of secondary metabolites (map01110)

## Classification
- Lipids > PK  Polyketides > PK04 Macrolides and lactone polyketides

## Cross-references
- CAS: 49669-75-2
- PubChem: 14147
- ChEBI: 29625
- LIPIDMAPS: LMPK04000027
- NIKKAJI: J78.367F
